Organism: Saccharomyces cerevisiae S288C
Source: Gene Ontology annotations (SGD)

Targets (2):
- PMA1 (S000002976), H(+)-exporting P2-type ATPase PMA1: target of enzyme regulator activity, genetic interaction, PMID 8063750
- PMA2 (S000005957), H(+)-exporting P2-type ATPase PMA2: target of enzyme regulator activity, genetic interaction, PMID 8063750

Protein: PMP2
Regulator gene: S000002103, proteolipid ATPase
